Organism: Homo sapiens
Assembly: Heterohexamer

Components:
1. RBX1 (E3 ubiquitin-protein ligase RBX1, UniProt P62877), 2 copies
2. CUL3 (Cullin-3, UniProt Q13618), 2 copies
3. KLHL22 (Kelch-like protein 22, UniProt Q53GT1), 2 copies

EC: 2.3.2.32
Reactome: R-HSA-976101
PDB structures: 8khp
EMDB maps: EMD-37247
Evidence: physical interaction evidence used in manual assertion (ECO:0000353); intact:EBI-55023332
References: PMID 37788672, PMID 35580799, PMID 24959344, PMID 29249570, PMID 29769719, PMID 36394357

Complex: CRL3 E3 ubiquitin ligase complex, KLHL22 variant
Complex Portal accession: CPX-8122
Also called: BCR E3 ubiquitin ligase complex, KLHL22 variant; CRL3-KLHL22 complex

E3 ubiquitin ligase which catalyzes the transfer of ubiquitin from an E2 enzyme to a substrate bound to a substrate receptor by promoting the formation of an isopeptide bond between the Ub carboxy-terminus and specific lysine side chains on the substrate. CRL3-KLHL22 target proteins include the transcriptional regulator IRF7 (Q92985), catalyzing its Lys-48-linked ubiquitination and proteasomal degradation and thus role in the innate immune response against DNA and RNA viruses.Also promotes Lys-48-linked polyubiquitination and degradation of DEPDC5 (O75140), an essential subunit of the GATOR1 complex (CPX-6226) which inhibits the amino acid-sensing branch of the mTORC1 pathway, Targets the glutamate dehydrogenase GLUD1 (P00367) which catalyzes the conversion of glutamate to alpha-ketoglutarate, a tricarboxylic acid (TCA) cycle intermediate.

Properties: The cullin protein (CUL3) acts as an assembly factor that provides a scaffold for assembly of a RING box-domain protein (RBX1) and a BTB (Bric-a-brac, Tramtrack, and Broad) domain-containing proteins as substrate receptor. The BTB adaptor domain dimerizes and recruits two CUL3 subunits into the CRL3 complex via an 8 amino acid N-terminal extension sequence of CUL3 which enables binding to the 3-box, a two-helix extension of the BTB domain, in a hydrophobic groove centrally located between the BTB and BACK domains of the adaptor. The BTB-containing proteins typically host a second protein-protein interaction domain, so that a single subunit functions as both adaptor and substrate-recognition module.

Gene Ontology: Cul3-RING ubiquitin ligase complex (GO:0031463); ubiquitin protein ligase activity (GO:0061630); proteasome-mediated ubiquitin-dependent protein catabolic process (GO:0043161); ubiquitin binding (GO:0043130)